Curated chemical-gene interactions, Comparative Toxicogenomics Database
Organism: Rattus norvegicus

The compound results in increased expression of protein:
- Cdkn2a, Fasn, Ndufs1, Tomm20, Tpi1 (PMID 38582340)

The compound results in decreased expression of protein:
- Ldha, Ldhb, Mfn2 (PMID 38582340)

The compound results in decreased phosphorylation of protein:
- Dnm1l (PMID 38582340)

The compound results in increased activity of protein:
- Glb1 (PMID 38582340)

The compound results in increased cleavage of protein:
- Parp1 (PMID 38582340)

Interactions in context:
- the compound inhibits the reaction [Cyclic AMP results in increased activity of OAT protein] (PMID 2827574)
- 4-hydroxy-3-(4-(2-hydroxyphenyl)phenyl)-6-oxo-7H-thieno(2,3-b)pyridine-5-carbonitrile inhibits the reaction [the compound results in increased expression of PKLR mRNA] (PMID 31974165)

Effects on cell and tissue processes:
- the compound affects cell population proliferation, in Myocytes, Cardiac, Cell Line (PMID 38582340)
- the compound results in decreased cellular metabolic process, in Myocytes, Cardiac, Cell Line (PMID 38582340)
- 4-hydroxy-3-(4-(2-hydroxyphenyl)phenyl)-6-oxo-7H-thieno(2,3-b)pyridine-5-carbonitrile promotes the reaction [the compound results in increased glucose 6-phosphate metabolic process], in Liver, Hepatocytes, Cells, Cultured (PMID 31974165)
- 4-hydroxy-3-(4-(2-hydroxyphenyl)phenyl)-6-oxo-7H-thieno(2,3-b)pyridine-5-carbonitrile promotes the reaction [[the compound results in increased glucose 6-phosphate metabolic process] which results in increased abundance of Glucose-6-Phosphate], in Liver, Hepatocytes, Cells, Cultured (PMID 31974165)
- 5-((6-chloro-5-(1-methylindol-5-yl)-1H-benzimidazol-2-yl)oxy)-2-methylbenzoic acid promotes the reaction [[the compound co-treated with S 4048] results in increased glucose 6-phosphate metabolic process], in Liver, Hepatocytes, Cells, Cultured (PMID 31974165)
- 5-((6-chloro-5-(1-methylindol-5-yl)-1H-benzimidazol-2-yl)oxy)-2-methylbenzoic acid promotes the reaction [[[the compound co-treated with S 4048] results in increased glucose 6-phosphate metabolic process] which results in increased abundance of Glucose-6-Phosphate], in Liver, Hepatocytes, Cells, Cultured (PMID 31974165)
- the compound results in increased glucose 6-phosphate metabolic process, in Liver, Hepatocytes, Cells, Cultured (PMID 31974165)
- [the compound results in increased glucose 6-phosphate metabolic process] which results in increased abundance of Glucose-6-Phosphate, in Liver, Hepatocytes, Cells, Cultured (PMID 31974165)
- Metformin inhibits the reaction [the compound results in increased glucose 6-phosphate metabolic process], in Liver, Hepatocytes, Cells, Cultured (PMID 31974165)
- Metformin inhibits the reaction [[the compound results in increased glucose 6-phosphate metabolic process] which results in increased abundance of Glucose-6-Phosphate], in Liver, Hepatocytes, Cells, Cultured (PMID 31974165)
- 4-hydroxy-3-(4-(2-hydroxyphenyl)phenyl)-6-oxo-7H-thieno(2,3-b)pyridine-5-carbonitrile promotes the reaction [[the compound co-treated with S 4048] results in increased glucose metabolic process], in Liver, Hepatocytes, Cells, Cultured (PMID 31974165)
- 4-hydroxy-3-(4-(2-hydroxyphenyl)phenyl)-6-oxo-7H-thieno(2,3-b)pyridine-5-carbonitrile promotes the reaction [[[the compound co-treated with S 4048] results in increased glucose metabolic process] which results in increased abundance of Glucose], in Liver, Hepatocytes, Cells, Cultured (PMID 31974165)
- 4-hydroxy-3-(4-(2-hydroxyphenyl)phenyl)-6-oxo-7H-thieno(2,3-b)pyridine-5-carbonitrile promotes the reaction [[[the compound co-treated with S 4048] results in increased glucose metabolic process] which results in increased abundance of Glucose-6-Phosphate], in Liver, Hepatocytes, Cells, Cultured (PMID 31974165)
- Adenosine Monophosphate analog promotes the reaction [[the compound co-treated with S 4048] results in increased glucose metabolic process], in Liver, Hepatocytes, Cells, Cultured (PMID 31974165)
- Adenosine Monophosphate analog promotes the reaction [[[the compound co-treated with S 4048] results in increased glucose metabolic process] which results in increased abundance of Glucose], in Liver, Hepatocytes, Cells, Cultured (PMID 31974165)
- Adenosine Monophosphate analog promotes the reaction [[[the compound co-treated with S 4048] results in increased glucose metabolic process] which results in increased abundance of Glucose-6-Phosphate], in Liver, Hepatocytes, Cells, Cultured (PMID 31974165)
- [the compound co-treated with S 4048] results in increased glucose metabolic process, in Liver, Hepatocytes, Cells, Cultured (PMID 31974165)
- [[the compound co-treated with S 4048] results in increased glucose metabolic process] which results in increased abundance of Glucose, in Liver, Hepatocytes, Cells, Cultured (PMID 31974165)
- [[the compound co-treated with S 4048] results in increased glucose metabolic process] which results in increased abundance of Glucose-6-Phosphate, in Liver, Hepatocytes, Cells, Cultured (PMID 31974165)
- Metformin inhibits the reaction [[the compound co-treated with S 4048] results in increased glucose metabolic process], in Liver, Hepatocytes, Cells, Cultured (PMID 31974165)
- Metformin inhibits the reaction [[[the compound co-treated with S 4048] results in increased glucose metabolic process] which results in increased abundance of Glucose], in Liver, Hepatocytes, Cells, Cultured (PMID 31974165)
- Metformin inhibits the reaction [[[the compound co-treated with S 4048] results in increased glucose metabolic process] which results in increased abundance of Glucose-6-Phosphate], in Liver, Hepatocytes, Cells, Cultured (PMID 31974165)
- the compound affects NADP metabolic process, in Myocytes, Cardiac, Cell Line (PMID 38582340)
- [the compound affects NADP metabolic process] which results in increased abundance of NADP, in Myocytes, Cardiac, Cell Line (PMID 38582340)
- the compound results in increased positive regulation of glycogen biosynthetic process, in Liver, Hepatocytes, Cells, Cultured (PMID 31974165)
- the compound results in increased reactive oxygen species metabolic process, in Myocytes, Cardiac, Cell Line, Mitochondria (PMID 38582340)
- [the compound results in increased reactive oxygen species metabolic process] which results in increased abundance of Reactive Oxygen Species, in Myocytes, Cardiac, Cell Line, Mitochondria (PMID 38582340)

Compound: Dihydroxyacetone (MeSH D004098)
